Curated chemical-gene interactions, Comparative Toxicogenomics Database (part 3 of 50)
Organism: Mus musculus

- Clopidogrel inhibits the reaction [the compound results in increased expression of ARHGAP31 mRNA] (PMID 19172522)
- [Tetrachlorodibenzodioxin co-treated with the compound] results in decreased methylation of ARL10 gene (PMID 21212295)
- [Tetrachlorodibenzodioxin co-treated with the compound] results in increased methylation of ARL16 gene (PMID 21212295)
- [Tetrachlorodibenzodioxin co-treated with the compound] results in increased methylation of ARVCF gene (PMID 21212295)
- [Drugs, Chinese Herbal co-treated with niuhuang] inhibits the reaction [the compound results in increased phosphorylation of ATF2 protein] (PMID 23256447)
- the compound results in increased phosphorylation of and results in increased activity of ATF2 protein (PMID 23106696)
- ATG5 protein affects the reaction [HU 308 inhibits the reaction [[Dextran Sulfate co-treated with the compound] results in increased cleavage of CASP1 protein]] (PMID 27611972)
- ATG5 protein affects the reaction [HU 308 inhibits the reaction [[Dextran Sulfate co-treated with the compound] results in increased secretion of IL1B protein]] (PMID 27611972)
- ATG5 protein affects the reaction [MJN110 affects the reaction [the compound affects the secretion of CCL2 protein]] (PMID 30301768)
- ATG5 protein affects the reaction [MJN110 affects the reaction [the compound affects the secretion of IL1A protein]] (PMID 30301768)
- ATG5 protein affects the reaction [MJN110 affects the reaction [the compound affects the secretion of IL1B protein]] (PMID 30301768)
- ATG5 protein affects the reaction [MJN110 affects the reaction [the compound affects the secretion of IL6 protein]] (PMID 30301768)
- ATG5 protein affects the susceptibility to the compound (PMID 30301768)
- [Tetrachlorodibenzodioxin co-treated with the compound] results in decreased methylation of ATG7 gene (PMID 21212295)
- Dexamethasone promotes the reaction [the compound results in increased expression of ATP2A2 mRNA] (PMID 22185406)
- tocotrienol, delta promotes the reaction [the compound results in increased expression of ATP2A2 mRNA] (PMID 22185406)
- [the compound co-treated with 2,4-Dichlorophenoxyacetic Acid] results in increased expression of AXIN2 mRNA (PMID 34463001)
- Curcumin inhibits the reaction [the compound results in increased expression of AXL protein] (PMID 39586379)
- [Tetrachlorodibenzodioxin co-treated with the compound] promotes the reaction [BACH2 protein binds to PRDM1 intron] (PMID 21296099)
- [Tetrachlorodibenzodioxin co-treated with the compound] results in decreased expression of BANK1 mRNA (PMID 21212295)
- BAP1 inhibits the reaction [the compound results in decreased expression of BRCA1 protein] (PMID 37414201)
- BAP1 protein inhibits the reaction [[the compound results in decreased expression of BRCA1 protein] which results in increased phosphorylation of RELA protein] (PMID 37414201)
- BAP1 protein inhibits the reaction [the compound results in increased secretion of IL6 protein] (PMID 37414201)
- BAP1 protein inhibits the reaction [the compound results in increased secretion of TNF protein] (PMID 37414201)
- 2-(3-benzoyl)-4-hydroxy-1,1-dioxo-2H-1,2-benzothiazine-2-yl-1-phenylethanone inhibits the reaction [the compound results in increased expression of BAX protein] (PMID 27523796)
- 3-(3-pyridinyl)-1-(4-pyridinyl)-2-propen-1-one inhibits the reaction [the compound results in increased expression of BAX protein] (PMID 30776389)
- baicalein inhibits the reaction [[the compound co-treated with Galactosamine] results in increased expression of BAX protein modified form] (PMID 20850421)
- Carticaine inhibits the reaction [the compound results in increased expression of BAX protein] (PMID 32687258)
- Cyclosporine inhibits the reaction [[the compound co-treated with IFNG protein] results in increased expression of BAX protein] (PMID 10205001)
- Dexamethasone inhibits the reaction [the compound results in increased expression of BAX protein] (PMID 32687258)
- epigallocatechin gallate inhibits the reaction [the compound results in increased expression of BAX protein] (PMID 36056792)
- EPO protein inhibits the reaction [the compound results in increased expression of BAX protein] (PMID 24561306)
- Fluoxetine inhibits the reaction [the compound results in increased expression of BAX protein] (PMID 36169195)
- [Galactosamine co-treated with the compound] results in increased expression of BAX protein (PMID 20558151)
- gentiopicroside inhibits the reaction [[Galactosamine co-treated with the compound] results in increased expression of BAX protein] (PMID 20558151)
- [the compound co-treated with Galactosamine] results in increased expression of BAX protein modified form (PMID 20850421)
- [the compound co-treated with IFNG protein] results in increased expression of BAX protein (PMID 10205001)
- the compound inhibits the reaction [Indirubin E804 results in increased expression of BAX mRNA] (PMID 23107598)
- MIR141 inhibits the reaction [the compound results in increased expression of BAX protein] (PMID 34289745)
- palmatine inhibits the reaction [the compound results in increased expression of BAX protein] (PMID 36169195)
- Scutellaria baicalensis extract inhibits the reaction [the compound results in increased expression of BAX protein] (PMID 21299906)
- sesamol affects the reaction [the compound affects the expression of BAX protein] (PMID 30261164)
- Silymarin inhibits the reaction [[the compound co-treated with Galactosamine] results in increased expression of BAX protein modified form] (PMID 20850421)
- Tacrolimus inhibits the reaction [[the compound co-treated with IFNG protein] results in increased expression of BAX protein] (PMID 10205001)
- zinc protoporphyrin inhibits the reaction [2-(3-benzoyl)-4-hydroxy-1,1-dioxo-2H-1,2-benzothiazine-2-yl-1-phenylethanone inhibits the reaction [the compound results in increased expression of BAX protein]] (PMID 27523796)
- genipin inhibits the reaction [the compound results in increased expression of BCAS2 mRNA] (PMID 22687549)
- 2-(3-benzoyl)-4-hydroxy-1,1-dioxo-2H-1,2-benzothiazine-2-yl-1-phenylethanone inhibits the reaction [the compound results in decreased expression of BCL2 protein] (PMID 27523796)
- 3-(3-pyridinyl)-1-(4-pyridinyl)-2-propen-1-one inhibits the reaction [the compound results in decreased expression of BCL2 protein] (PMID 30776389)
- baicalein inhibits the reaction [[the compound co-treated with Galactosamine] results in decreased expression of BCL2 protein modified form] (PMID 20850421)
- Carticaine inhibits the reaction [the compound results in decreased expression of BCL2 protein] (PMID 32687258)
- CASP1 protein affects the reaction [[Silicon Dioxide co-treated with the compound] results in decreased expression of BCL2 mRNA] (PMID 22273745)
- catalpol inhibits the reaction [the compound results in decreased expression of BCL2 protein] (PMID 37436358)
- Dexamethasone inhibits the reaction [the compound results in decreased expression of BCL2 protein] (PMID 32687258)
- epigallocatechin gallate inhibits the reaction [the compound results in decreased expression of BCL2 protein] (PMID 36056792)
- Fluoxetine inhibits the reaction [the compound results in decreased expression of BCL2 protein] (PMID 36169195)
- [Galactosamine co-treated with the compound] results in decreased expression of BCL2 protein (PMID 20558151)
- gentiopicroside inhibits the reaction [[Galactosamine co-treated with the compound] results in decreased expression of BCL2 protein] (PMID 20558151)
- [the compound co-treated with Galactosamine] results in decreased expression of BCL2 protein modified form (PMID 20850421)
- [the compound co-treated with IFNG protein] results in decreased expression of BCL2 protein (PMID 10205001)
- MIR141 inhibits the reaction [the compound results in decreased expression of BCL2 protein] (PMID 34289745)
- MYD88 protein affects the reaction [[TNFAIP3 gene mutant form results in increased susceptibility to the compound] which results in increased expression of BCL2 mRNA] (PMID 24453940)
- notoginsenoside R1 inhibits the reaction [the compound results in decreased expression of BCL2 protein] (PMID 23170834)
- palmatine inhibits the reaction [the compound results in decreased expression of BCL2 protein] (PMID 36169195)
- sesamol affects the reaction [the compound affects the expression of BCL2 protein] (PMID 30261164)
- [Silicon Dioxide co-treated with the compound] results in decreased expression of BCL2 mRNA (PMID 22273745)
- Silymarin inhibits the reaction [[the compound co-treated with Galactosamine] results in decreased expression of BCL2 protein modified form] (PMID 20850421)
- Tacrolimus inhibits the reaction [[the compound co-treated with IFNG protein] results in decreased expression of BCL2 protein] (PMID 10205001)
- [TNFAIP3 gene mutant form results in increased susceptibility to the compound] which results in increased expression of BCL2 mRNA (PMID 24453940)
- zinc protoporphyrin inhibits the reaction [2-(3-benzoyl)-4-hydroxy-1,1-dioxo-2H-1,2-benzothiazine-2-yl-1-phenylethanone inhibits the reaction [the compound results in decreased expression of BCL2 protein]] (PMID 27523796)
- 2-(4-morpholinyl)-8-phenyl-4H-1-benzopyran-4-one inhibits the reaction [the compound results in increased expression of BCL2L1 protein] (PMID 18789402)
- Indirubin E804 inhibits the reaction [the compound results in increased expression of BCL2L1 mRNA] (PMID 23107598)
- [the compound co-treated with EPO protein] results in increased expression of BCL2L1 protein (PMID 24561306)
- the compound promotes the reaction [Indirubin E804 results in decreased expression of BCL2L1 mRNA] (PMID 23107598)
- MYD88 protein affects the reaction [[TNFAIP3 gene mutant form results in increased susceptibility to the compound] which results in increased expression of BCL2L1 mRNA] (PMID 24453940)
- MYD88 protein affects the reaction [[TNFAIP3 gene mutant form results in increased susceptibility to the compound] which results in increased expression of BCL2L1 protein] (PMID 24453940)
- pyrrolidine dithiocarbamic acid inhibits the reaction [the compound results in increased expression of BCL2L1 protein] (PMID 18789402)
- Sirolimus inhibits the reaction [the compound results in increased expression of BCL2L1 protein] (PMID 18789402)
- [TNFAIP3 gene mutant form results in increased susceptibility to the compound] which results in increased expression of BCL2L1 mRNA (PMID 24453940)
- [TNFAIP3 gene mutant form results in increased susceptibility to the compound] which results in increased expression of BCL2L1 protein (PMID 24453940)
- (+)-JQ1 compound inhibits the reaction [[the compound co-treated with IL4 protein] results in increased expression of BCL6 protein] (PMID 25656449)
- [the compound co-treated with IL4 protein] results in increased expression of BCL6 protein (PMID 25656449)
- [Tetrachlorodibenzodioxin co-treated with the compound] results in increased expression of BCL6 protein (PMID 20348231)
- BDKRB1 protein affects the susceptibility to the compound (PMID 20096676)
- 3-(4-chlorophenylselanyl)-1-methyl-1H-indole inhibits the reaction [the compound results in decreased expression of BDNF mRNA] (PMID 33038329)
- Fast Green FCF inhibits the reaction [the compound results in decreased expression of BDNF protein] (PMID 31139084)
- 3-methyladenine inhibits the reaction [anemoside B4 inhibits the reaction [the compound results in decreased expression of BECN1 protein]] (PMID 34051206)
- anemoside B4 inhibits the reaction [the compound results in decreased expression of BECN1 protein] (PMID 34051206)
- CNR2 protein affects the reaction [[Dextran Sulfate co-treated with the compound] results in increased expression of BECN1 protein] (PMID 27611972)
- [Dextran Sulfate co-treated with the compound] results in increased expression of BECN1 protein (PMID 27611972)
- HU 308 promotes the reaction [[Dextran Sulfate co-treated with the compound] results in increased expression of BECN1 protein] (PMID 27611972)
- lycium barbarum polysaccharide inhibits the reaction [the compound results in decreased expression of BECN1 protein] (PMID 35099110)
- NLRP3 protein promotes the reaction [the compound results in decreased expression of BECN1 mRNA] (PMID 35099110)
- NLRP3 protein promotes the reaction [the compound results in decreased expression of BECN1 protein] (PMID 35099110)
- [stearic acid co-treated with the compound] affects the expression of BECN1 protein (PMID 33810233)
- notoginsenoside R1 inhibits the reaction [the compound results in increased expression of BID protein modified form] (PMID 23170834)
- formononetin inhibits the reaction [the compound results in increased expression of BIRC2 protein] (PMID 39855309)
- genipin inhibits the reaction [the compound results in increased expression of BIRC3 mRNA] (PMID 22687549)
- BMP6 gene mutant form inhibits the reaction [the compound results in increased expression of HAMP mRNA] (PMID 19252488)
- HIF1A protein promotes the reaction [the compound results in increased expression of BNIP3 mRNA] (PMID 21307008)
- Propofol inhibits the reaction [the compound results in increased expression of BNIP3 mRNA] (PMID 21307008)
- Propofol inhibits the reaction [the compound results in increased expression of BNIP3 protein] (PMID 21307008)
- Ketamine inhibits the reaction [the compound results in increased phosphorylation of BRAF protein] (PMID 19540866)
- GSK1210151A inhibits the reaction [[the compound results in increased acetylation of RELA protein] which binds to BRD4 protein] (PMID 25778533)
- genipin inhibits the reaction [the compound results in increased expression of BST2 mRNA] (PMID 22687549)
- 3,4-dihydroxybenzohydroxamic acid inhibits the reaction [the compound results in increased expression of C3 mRNA] (PMID 25843059)
- CFP gene mutant form inhibits the reaction [the compound results in increased expression of C3 protein] (PMID 17916747)
- Dexamethasone inhibits the reaction [the compound results in increased expression of C3 protein] (PMID 33140555)
- Estradiol inhibits the reaction [the compound results in increased expression of C3 mRNA] (PMID 16977382)
- ferulic acid inhibits the reaction [the compound results in increased expression of C3 protein] (PMID 33140555)
- (+)-JQ1 compound inhibits the reaction [the compound results in increased expression of C3 mRNA] (PMID 25890327)
- Clopidogrel inhibits the reaction [the compound results in increased expression of C4B mRNA] (PMID 19172522)
- methyldithiocarbamate inhibits the reaction [the compound results in increased expression of C4BP mRNA] (PMID 24056979)
- Clopidogrel inhibits the reaction [the compound results in increased expression of CABIN1 mRNA] (PMID 19172522)
- [Tetrachlorodibenzodioxin co-treated with the compound] results in increased methylation of CADPS2 gene (PMID 21212295)
- CALCA protein promotes the reaction [the compound results in increased expression of IL1B protein] (PMID 17291600)
- resiniferatoxin inhibits the reaction [the compound results in increased expression of CALCA protein] (PMID 17291600)
- genipin inhibits the reaction [the compound results in increased expression of CALHM6 mRNA] (PMID 22687549)
- Clopidogrel inhibits the reaction [the compound results in increased expression of CAMKK2 mRNA] (PMID 19172522)
- CANT1 protein inhibits the reaction [the compound results in increased expression of IL6 protein] (PMID 24849676)
- KCNJ10 protein promotes the reaction [the compound results in increased expression of CAPN1 protein] (PMID 34474083)
- Memantine inhibits the reaction [the compound results in increased expression of CAPN1 protein] (PMID 34474083)
- 1-dodecylsulfonyl-5N,6O-oxomethylidenenojirimycin inhibits the reaction [the compound results in increased cleavage of CASP1 protein] (PMID 29191728)
- Acetylcysteine inhibits the reaction [the compound results in increased cleavage of CASP1 protein] (PMID 28814068)
- Adenosine Triphosphate promotes the reaction [the compound results in increased cleavage of CASP1 protein] (PMID 29545090)
- Adenosine Triphosphate promotes the reaction [the compound results in increased expression of CASP1 mRNA] (PMID 29545090)
- [Adenosine Triphosphate results in increased susceptibility to the compound] which results in increased expression of CASP1 mRNA (PMID 29545090)
- Arsenic Trioxide inhibits the reaction [[the compound co-treated with Adenosine Triphosphate] results in increased activity of CASP1 protein] (PMID 23430110)
- baicalein inhibits the reaction [the compound results in increased expression of CASP1 protein] (PMID 38664950)
- bavachinin promotes the reaction [the compound results in increased cleavage of CASP1 protein] (PMID 38969277)
- CA 074 methyl ester inhibits the reaction [[the compound co-treated with Silicon Dioxide] results in increased activity of CASP1 protein] (PMID 18604214)
- carnosol inhibits the reaction [[the compound results in increased susceptibility to bavachinin] which results in increased activity of and results in increased cleavage of CASP1 protein] (PMID 38969277)
- Carticaine inhibits the reaction [the compound results in increased expression of CASP1 protein] (PMID 32687258)
- CASP1 protein affects the reaction [[Silicon Dioxide co-treated with the compound] results in increased expression of IL1B mRNA] (PMID 22273745)
- CASP1 protein affects the reaction [[Silicon Dioxide co-treated with the compound] results in increased expression of STAT2 mRNA] (PMID 22273745)
- CASP1 protein promotes the reaction [[the compound co-treated with aluminum sulfate] results in increased secretion of IL1B protein] (PMID 24158569)
- CASP1 protein promotes the reaction [[the compound co-treated with nickel chloride] results in increased secretion of IL1B protein] (PMID 24158569)
- CASP1 protein promotes the reaction [[the compound co-treated with Poly dA-dT] results in increased secretion of IL1B protein] (PMID 24158569)
- Chlorquinaldol inhibits the reaction [[the compound co-treated with Adenosine Triphosphate] results in increased cleavage of and results in increased secretion of CASP1 protein] (PMID 36002070)
- Chlorquinaldol inhibits the reaction [[the compound co-treated with Nigericin] results in increased cleavage of and results in increased secretion of CASP1 protein] (PMID 36002070)
- CNR2 protein affects the reaction [[Dextran Sulfate co-treated with the compound] results in increased cleavage of CASP1 protein] (PMID 27611972)
- Dexamethasone inhibits the reaction [the compound results in increased cleavage of CASP1 protein] (PMID 30102002)
- Dexamethasone inhibits the reaction [the compound results in increased expression of CASP1 protein] (PMID 32687258)
- Dexmedetomidine inhibits the reaction [the compound results in increased cleavage of CASP1 protein] (PMID 30102002)
- [Dextran Sulfate co-treated with the compound] results in increased cleavage of CASP1 protein (PMID 27611972)
- diallyl disulfide inhibits the reaction [[Ethanol co-treated with the compound] results in increased expression of CASP1 protein] (PMID 35526736)
- diallyl disulfide inhibits the reaction [[Ethanol co-treated with the compound] results in increased expression of CASP1 protein modified form] (PMID 35526736)
- diallyl trisulfide inhibits the reaction [[the compound co-treated with Uric Acid] promotes the reaction [PYCARD protein binds to CASP1 protein binds to IL1B protein binds to NLRP3 protein]] (PMID 36796188)
- diallyl trisulfide inhibits the reaction [[the compound co-treated with Uric Acid] results in increased secretion of CASP1 protein] (PMID 36796188)
- dorsomorphin inhibits the reaction [HU 308 inhibits the reaction [[Dextran Sulfate co-treated with the compound] results in increased cleavage of CASP1 protein]] (PMID 27611972)
- epigallocatechin gallate inhibits the reaction [the compound results in decreased expression of CASP1 mRNA] (PMID 36056792)
- epigallocatechin gallate inhibits the reaction [the compound results in increased expression of CASP1 mRNA] (PMID 36056792)
- [Ethanol co-treated with the compound] results in increased expression of CASP1 protein (PMID 35526736)
- [Ethanol co-treated with the compound] results in increased expression of CASP1 protein modified form (PMID 35526736)
- HU 308 inhibits the reaction [[Dextran Sulfate co-treated with the compound] results in increased cleavage of CASP1 protein] (PMID 27611972)
- Ibuprofen inhibits the reaction [[the compound co-treated with Adenosine Triphosphate] results in increased cleavage of CASP1 protein] (PMID 36088791)
- Indirubin E804 inhibits the reaction [the compound results in increased expression of CASP1 mRNA] (PMID 23107598)
- [Irinotecan co-treated with the compound] results in increased cleavage of CASP1 protein (PMID 26431797)
- KCNJ10 protein promotes the reaction [the compound results in increased expression of CASP1 protein] (PMID 34474083)
- leojaponin inhibits the reaction [[the compound co-treated with Adenosine Triphosphate] results in increased cleavage of and results in increased activity of CASP1 protein] (PMID 34118343)
- leojaponin inhibits the reaction [[the compound co-treated with Uric Acid] results in increased cleavage of and results in increased activity of CASP1 protein] (PMID 34118343)
- leojaponin inhibits the reaction [[Nigericin co-treated with the compound] results in increased cleavage of and results in increased activity of CASP1 protein] (PMID 34118343)
- leptomycin B inhibits the reaction [[the compound co-treated with aluminum sulfate] results in increased activity of CASP1 protein] (PMID 23430110)
- liensinine inhibits the reaction [the compound results in increased cleavage of CASP1 protein] (PMID 38692452)
- [the compound affects the susceptibility to [Air Pollutants results in increased abundance of Particulate Matter]] which results in increased activity of CASP1 protein (PMID 37062408)
- [the compound co-treated with Adenosine Triphosphate] promotes the reaction [NLRP3 protein binds to CASP1 protein] (PMID 23430110)
- [the compound co-treated with Adenosine Triphosphate] promotes the reaction [PML protein binds to CASP1 protein] (PMID 23430110)
- [the compound co-treated with Adenosine Triphosphate] results in increased activity of CASP1 protein (PMID 19130485, 23430110)
- [the compound co-treated with Adenosine Triphosphate] results in increased cleavage of and results in increased activity of CASP1 protein (PMID 34118343)
- [the compound co-treated with Adenosine Triphosphate] results in increased cleavage of and results in increased secretion of CASP1 protein (PMID 36002070)
- [the compound co-treated with Adenosine Triphosphate] results in increased cleavage of CASP1 protein (PMID 18604214, 34212273, 36088791)
- [the compound co-treated with aluminum sulfate] results in increased activity of CASP1 protein (PMID 23430110)
- [the compound co-treated with Galactosamine] results in increased activity of CASP1 protein (PMID 32453893)
- [the compound co-treated with IFNG protein] results in increased expression of CASP1 protein (PMID 36988325)
- [the compound co-treated with Nigericin] results in increased cleavage of and results in increased secretion of CASP1 protein (PMID 36002070)
- [the compound co-treated with Silicon Dioxide] results in increased activity of CASP1 protein (PMID 18604214)
- [the compound co-treated with Silicon Dioxide] results in increased cleavage of CASP1 protein (PMID 18604214)
- [the compound co-treated with Uric Acid] promotes the reaction [PYCARD protein binds to CASP1 protein binds to IL1B protein binds to NLRP3 protein] (PMID 36796188)
- [the compound co-treated with Uric Acid] results in increased activity of CASP1 protein (PMID 23430110)
- [the compound co-treated with Uric Acid] results in increased cleavage of and results in increased activity of CASP1 protein (PMID 34118343)
- [the compound co-treated with Uric Acid] results in increased cleavage of CASP1 protein (PMID 18604214)
- [the compound co-treated with Uric Acid] results in increased secretion of CASP1 protein (PMID 36796188)
- the compound inhibits the reaction [Indirubin E804 results in increased expression of CASP1 mRNA] (PMID 23107598)
- the compound promotes the reaction [bavachinin results in increased cleavage of CASP1 protein] (PMID 38969277)
- [the compound results in increased susceptibility to bakuchiol] which results in increased activity of and results in increased cleavage of CASP1 protein (PMID 38969277)
- [the compound results in increased susceptibility to bavachinin] which results in increased activity of and results in increased cleavage of CASP1 protein (PMID 38969277)
- [the compound results in increased susceptibility to corylin] which results in increased activity of and results in increased cleavage of CASP1 protein (PMID 38969277)
- [the compound results in increased susceptibility to Cullen corylifolium extract] which results in increased activity of and results in increased cleavage of CASP1 protein (PMID 38969277)
- [the compound results in increased susceptibility to isobavachalcone] which results in increased activity of and results in increased cleavage of CASP1 protein (PMID 38969277)
- [the compound results in increased susceptibility to isobavachin] which results in increased activity of and results in increased cleavage of CASP1 protein (PMID 38969277)
- lycium barbarum polysaccharide inhibits the reaction [the compound results in increased cleavage of CASP1 protein] (PMID 35099110)
- malvidin inhibits the reaction [the compound results in increased cleavage of CASP1 protein] (PMID 38135199)
- maytenonic acid inhibits the reaction [the compound results in increased cleavage of CASP1 protein] (PMID 27751938)
- Memantine inhibits the reaction [the compound results in increased expression of CASP1 protein] (PMID 34474083)
- N-(1,2,3,5,6,7-hexahydro-S-indacen-4-ylcarbamoyl)-4-(2-hydroxy-2-propanyl)-2-furansulfonamide inhibits the reaction [[the compound co-treated with Adenosine Triphosphate] results in increased cleavage of CASP1 protein] (PMID 36088791)
- N-(1,2,3,5,6,7-hexahydro-S-indacen-4-ylcarbamoyl)-4-(2-hydroxy-2-propanyl)-2-furansulfonamide inhibits the reaction [[the compound results in increased susceptibility to bavachinin] which results in increased activity of and results in increased cleavage of CASP1 protein] (PMID 38969277)
- [Nigericin co-treated with the compound] results in increased cleavage of and results in increased activity of CASP1 protein (PMID 34118343)
- NLRP3 protein affects the reaction [[the compound co-treated with Adenosine Triphosphate] results in increased cleavage of CASP1 protein] (PMID 18604214)
- NLRP3 protein affects the reaction [[the compound co-treated with IFNG protein] results in increased expression of CASP1 protein] (PMID 36988325)
- NLRP3 protein affects the reaction [[the compound co-treated with Silicon Dioxide] results in increased cleavage of CASP1 protein] (PMID 18604214)
- NLRP3 protein affects the reaction [[the compound co-treated with Uric Acid] results in increased cleavage of CASP1 protein] (PMID 18604214)
- N,N,N',N'-tetrakis(2-pyridylmethyl)ethylenediamine inhibits the reaction [[the compound co-treated with Adenosine Triphosphate] results in increased activity of CASP1 protein] (PMID 19130485)
- [ODN A151 co-treated with carnosol] inhibits the reaction [[the compound results in increased susceptibility to bavachinin] which results in increased activity of and results in increased cleavage of CASP1 protein] (PMID 38969277)
- ODN A151 inhibits the reaction [[the compound results in increased susceptibility to bavachinin] which results in increased activity of and results in increased cleavage of CASP1 protein] (PMID 38969277)
- PML protein promotes the reaction [[the compound co-treated with Adenosine Triphosphate] promotes the reaction [NLRP3 protein binds to CASP1 protein]] (PMID 23430110)
- prim-O-glucosylcimifugin inhibits the reaction [[the compound co-treated with Adenosine Triphosphate] results in increased cleavage of CASP1 protein] (PMID 36088791)
- PYCARD protein affects the reaction [[the compound co-treated with Adenosine Triphosphate] results in increased cleavage of CASP1 protein] (PMID 18604214)
- PYCARD protein affects the reaction [[the compound co-treated with Silicon Dioxide] results in increased cleavage of CASP1 protein] (PMID 18604214)
- PYCARD protein affects the reaction [[the compound co-treated with Uric Acid] results in increased cleavage of CASP1 protein] (PMID 18604214)
- S-allylcysteine inhibits the reaction [[the compound co-treated with Galactosamine] results in increased activity of CASP1 protein] (PMID 32453893)
- sulforaphane inhibits the reaction [[the compound co-treated with IFNG protein] results in increased expression of CASP1 protein] (PMID 36988325)
- Tetrachlorodibenzodioxin inhibits the reaction [the compound results in increased activity of CASP1 protein] (PMID 12878042)
- TLR4 protein affects the reaction [[the compound affects the susceptibility to [Air Pollutants results in increased abundance of Particulate Matter]] which results in increased activity of CASP1 protein] (PMID 37062408)
- [triptolide co-treated with the compound] results in increased expression of CASP1 mRNA (PMID 36328986)
- 4-phenylbutyric acid inhibits the reaction [the compound results in increased expression of CASP12 protein] (PMID 28245985)
- [Quercetin co-treated with the compound] results in decreased expression of CASP12 mRNA (PMID 38823456)

Compound: Lipopolysaccharides (MeSH D008070)
